Reaction: Voriconazole + CYP51B <-> Enzyme-inhibitor complex (SABIO-RK)

Aspergillus fumigatus: sterol 14alpha-demethylase (EC 1.14.14.154), cyp51B (E9QY26). Source: Structure- Functional Characterization of Cytochrome P450 Sterol 14α-Demethylase (CYP51B) from Aspergillus fumigatus and Molecular Basis for the Development of Antifungal Drugs (PMID 26269599).
  CYP51B + Voriconazole => Enzyme-inhibitor complex